TRNA-queuosine biosynthesis in Pseudomonas paraeruginosa (strain DSM 24068 / PA7) (Pseudomonas aeruginosa (strain PA7))

Class: tRNA modification

Member: S-adenosylmethionine:tRNA ribosyltransferase-isomerase, gene queA (PSPA7_1289), UniProt A6V0T8, EC 2.4.99.17
  7-aminomethyl-7-carbaguanosine(34) in tRNA + S-adenosyl-L-methionine = epoxyqueuosine(34) in tRNA + adenine + L-methionine + 2 H(+) [RHEA:32155]
  Location: Cytoplasm
  Evidence for the pathway: by sequence model
Member: NADPH-dependent 7-cyano-7-deazaguanine reductase, gene queF (PSPA7_2351), UniProt A6V3T3, EC 1.7.1.13
  7-aminomethyl-7-carbaguanine + 2 NADP(+) = 7-cyano-7-carbaguanine + 2 NADPH + 3 H(+) [RHEA:13409]
  Location: Cytoplasm
  Evidence for the pathway: by sequence model
